Automatic matches of the figure's words to Homo sapiens gene names (unchecked): BAX, BAD, CCV

Caption: Schematic overview of cell death pathways affected by Coxiella burnetii effector proteins. Relevant sections of different cell death pathways and the interference of C. burnetii T4SS effector proteins (green boxes) with these pathways are shown. The anti-apoptotic effector protein AnkG migrates to the nucleus (blue circle), is imported, and fulfills its activity by a hitherto unknown mechanism. CaeB is localized to the ER (light blue oval) and possibly also to the mitochondrium (petrol box). CaeB inhibits apoptosis by interference with the mitochondrial pathway after Bax/Bak activation and inhibition of MOMP (light purple star). CaeA is localized in the nucleus, but acts far downstream in the apoptotic pathway by inhibiting the activation of Caspase-7 (interrupted line). Furthermore, an infection with C. burnetii facilitates the dimerization of Beclin-1 and Bcl-2 by an unknown mechanism to inhibit cell death. Additionally, there is an influence on cAMP signaling leading to phosphorylation of Bad, which is recruited to the Coxiella-containing vacuole (CCV; red circle) thereby inhibiting its pro-apoptotic features. The p38 signaling pathway is also influenced, leading to anti-apoptotic transcription/translation activity. C. burnetii also inhibits Caspase-11 activation via the effector protein IcaA. Hence, there is no inflammasome formation and no Caspase-1 activation, which in concert prevents pyroptosis. Bacterial lipopolysaccharide (LPS) is depicted as an orange box, which interacts with cellular pattern recognition receptors (purple box). Other cellular proteins are also represented by purple boxes.
Paper: Defying Death – How Coxiella burnetii Copes with Intentional Host Cell Suicide. Arne Cordsmeier, et al. Yale J Biol Med. 2019 Dec;92(4):619-628. PMC6913804, F1
Pathway figure: Schematic overview of cell death pathways affected by Coxiella burnetii effector proteins
